NagC regulon
Vibrio vulnificus CMCP6, RegPrecise 3

Biological process: N-acetylglucosamine utilization
Effector: N-acetylglucosamine-6-phosphate
Regulator family: ROK
Regulator locus tag: VV1_0181
Regulog: NagC - Vibrionales
Regulator type: Transcription factor
Regulation mode: repressor (activator)
Size: 30 genes in 21 operons
Method: comparative genomics reconstruction; positions are relative to the first gene's start codon

Regulated operons:
Operon tfoX1
  Site: CTTATTTTTTTTCATTAAGTATG at -150 (score 4.6)
  tfoX1 (VV1_2820): DNA transformation protein TfoX1 (Sxy)
Operon gapA-aldE
  Site: GTTATCTTTAATCAGAAATTAAG at -39 (score 4.7)
  gapA (VV1_3140): NAD-dependent glyceraldehyde-3-phosphate dehydrogenase (EC 1.2.1.12)
  aldE (VV1_3141): Aldose 1-epimerase
Operon ybfM
  Site: TATTTTTTTAGAAAAAAAATAAG at -211 (score 5.3)
  ybfM (VV1_0205): N-acetylglucosamine-regulated outer membrane porin
Operon glmU
  Site: CTTAATTTTTATTAGAAATTTTT at -101 (score 4.8)
  glmU (VV1_1023): N-acetylglucosamine-1-phosphate uridyltransferase (EC 2.7.7.23) / Glucosamine-1-phosphate N-acetyltransferase (EC 2.3.1.157)
Operon VV20680-VV20681
  Site: TTTATTTTAAAAATAGAAATATC at -290 (score 5.1)
  VV20680: Permease of the major facilitator superfamily
  VV20681: Hypothetical protein
Operon VV21298-VV21300
  Site: CTTTTTTTAAAACAAAAAGAAAG at -71 (score 5.1)
  VV21298: hypothetical protein
  VV21300: Beta-glucanase precursor (EC 3.2.1.73)
Operon chiD
  Sites: ATTAGTTATCGGTACAAAATAAG at -172 (score 4.6); GTTATTTTACAGCGAAATATAAG at -58 (score 5.1)
  chiD (VV20213): Chitodextrinase precursor (EC 3.2.1.14)
Operon chiS
  Site: CTTACTTGTCAAAGTAAAAAAAC at -149 (score 4.6)
  chiS (VV1_1674): Chitin catabolic cascade sensor histidine kinase ChiS
Operon ptsG
  Site: GTAATTTTGTTACTAAAAATAAC at -320 (score 5.1)
  ptsG (VV1_2999): PTS system, glucose-specific IIB component (EC 2.7.1.69) / PTS system, glucose-specific IIC component (EC 2.7.1.69)
Operon pyrG-eno
  Site: TTTGATTTGAAGCAAAAAATAAA at -132 (score 5.1)
  pyrG (VV1_1578): CTP synthase (EC 6.3.4.2)
  eno (VV1_1579): Enolase (EC 4.2.1.11)
Operon mcp2
  Site: TTTATTTTTAGCTTCGAATTTAT at -120 (score 4.8)
  mcp2 (VV20402): N-acetylglucosamine regulated methyl-accepting chemotaxis protein
Operon mcp-mcp
  Site: CTTTTTTCACGCTATAAATTTAA at -148 (score 5)
  mcp (VV1_1511): N-acetylglucosamine regulated methyl-accepting chemotaxis protein
  mcp (VV1_1510): N-acetylglucosamine regulated methyl-accepting chemotaxis protein
Operon tfoX
  Site: CACATTTTTTATTTGAAAATGTG at -261 (score 4.4)
  tfoX (VV1_2136): DNA transformation protein TfoX
Operon chi
  Site: CATTTTTTGTGTAGAGAAAAAGG at -33 (score 4.6)
  chi (VV1_0417): Chitinase (EC 3.2.1.14)
Operon ptsH-ptsI-crr
  Site: TTTATTTTTAGCTTCAAAATAAA at -204 (score 5.5)
  ptsH (VV1_0210): Phosphocarrier protein of PTS system
  ptsI (VV1_0211): Phosphoenolpyruvate-protein phosphotransferase of PTS system (EC 2.7.3.9)
  crr (VV1_0212): PTS system, glucose-specific IIA component (EC 2.7.1.69)
Operon nagB
  Site: CTTATTTTATAATGCAAAATAAT at -64 (score 5.7)
  nagB (VV21200): Glucosamine-6-phosphate deaminase (EC 3.5.99.6)
Operon chiA
  Site: AATTTTTTTTGCCGAAAAAAAAG at -122 (score 5.2)
  chiA (VV21217): Chitinase (EC 3.2.1.14)
Operon pgk-fbaA
  Site: TTTATTTTTAGCCTTGAAATAAA at -126 (score 5.3)
  pgk (VV1_1540): Phosphoglycerate kinase (EC 2.7.2.3)
  fbaA (VV1_1541): Fructose-bisphosphate aldolase class II (EC 4.1.2.13)
Operon nagE1
  Site: TTTAATTTGCGGAGCAAAATTAA at -145 (score 5)
  nagE1 (VV1_0179): PTS system, N-acetylglucosamine-specific IIB component (EC 2.7.1.69) / PTS system, N-acetylglucosamine-specific IIC component (EC 2.7.1.69)
Operon hex
  Site: TTAATTTTACGCTTAGAAAAAAC at -99 (score 4.9)
  hex (VV1_0241): Beta-hexosaminidase (EC 3.2.1.52)
Operon nagA-nagC
  Site: CTTATTTTATCATTCAAAAAAAT at -317 (score 5.1)
  nagA (VV1_0180): N-acetylglucosamine-6-phosphate deacetylase (EC 3.5.1.25)
  nagC (VV1_0181): N-acetylglucosamine-6P-responsive transcriptional repressor NagC, ROK family
